# Plcg2 (phospholipase C, gamma 2)

Organism: Rattus norvegicus
Source: PhosphoSitePlus regulatory sites

Modified sites with a known effect (4):
- Y753 phosphorylation: ERDINSLyDVSRMYV | function: enzymatic activity, induced | PMID 11507089
- Y759 phosphorylation: LYDVSRMyVDPSEIN | function: enzymatic activity, induced | PMID 11507089
- Y1197 phosphorylation: LESEEELySSCRQLR | function: enzymatic activity, induced | PMID 11507089
- Y1217 phosphorylation: LNNQLFLyDTHQNLR | function: enzymatic activity, induced | PMID 11507089

Protein type: Carbohydrate Metabolism - inositol phosphate; EC 3.1.4.11; Motility/polarity/chemotaxis; Phospholipase
UniProt: P24135
